MNXR111302: salicylate,NADH:oxygen oxidoreductase (5-hydroxylating)

Reaction: NADH (MNXM10) + H(+) (MNXM1) + salicylate (MNXM730078) + O2 (MNXM735438) = 2,5-dihydroxybenzoate (MNXM850) + NAD(+) (MNXM8) + H2O (WATER)
Mass and charge balanced.
Compounds:
- NADH (MNXM10; chebi:57945), C21H27N7O14P2, charge -2, SMILES NC(=O)C1=CN([C@@H]2O[C@H](COP(=O)([O-])OP(=O)([O-])OC[C@H]3O[C@@H](N4C=NC5=C4N=CN=C5N)[C@H](O)[C@@H]3O)[C@@H](O)[C@H]2O)C=CC1
- H(+) (MNXM1; mnx:PROTON), H, charge 1, SMILES [H+]
- salicylate (MNXM730078; chebi:30762), C7H5O3, charge -1, SMILES O=C([O-])C1=C(O)C=CC=C1
- O2 (MNXM735438; chebi:15379), O2, charge 0, SMILES O=O
- 2,5-dihydroxybenzoate (MNXM850; chebi:58044), C7H5O4, charge -1, SMILES O=C([O-])C1=C(O)C=CC(O)=C1
- NAD(+) (MNXM8; chebi:57540), C21H26N7O14P2, charge -1, SMILES NC(=O)C1=CC=C[N+]([C@@H]2O[C@H](COP(=O)([O-])OP(=O)([O-])OC[C@H]3O[C@@H](N4C=NC5=C4N=CN=C5N)[C@H](O)[C@@H]3O)[C@@H](O)[C@H]2O)=C1
- H2O (WATER; mnx:WATER), H2O, charge 0, SMILES [H]O[H]
EC numbers: 1.14.13.-; 1.14.13.172 (salicylate 5-hydroxylase)

The same reaction in each source database:
- KEGG R07709 (salicylate,NADH:oxygen oxidoreductase (5-hydroxylating)): Salicylate + NADH + Oxygen + H+ <=> 2,5-Dihydroxybenzoate + NAD+ + H2O
- MetaCyc RXN-10446: salicylate + dioxygen + NADH + H+ => gentisate + NAD+ + H2O
- Rhea 35307: salicylate + NADH + O2 + H(+) = 2,5-dihydroxybenzoate + NAD(+) + H2O
- ModelSEED rxn07523 (R07709; salicylate,NADH:oxygen oxidoreductase (5-hydroxylating)): NADH + O2 + H+ + SALC = H2O + NAD + Gentisate
